# UTP and CTP de novo biosynthesis (PWY-7176)

Organism: Pseudomonas aeruginosa PAO1
Source: PAMDB

## Proteins
CTP synthase (pyrG, PA3637)

## Metabolites
ATP; ADP; Water; Hydrogen ion; phosphate; L-glutamate; L-Glutamine; UMP; UDP; CTP; UTP